iMM904: Pyruvate Metabolism
Organism: Saccharomyces cerevisiae S288C
18 reactions and 21 genes.

- Acetate + ATP + Coenzyme A -> Acetyl-CoA + AMP + Diphosphate in the peroxisome/glyoxysome. Acetyl CoA synthetase (EC 6.2.1.1), encoded by ACS1 [YAL054C].
- Acetaldehyde + H+ + Nicotinamide adenine dinucleotide - reduced -> Ethanol + Nicotinamide adenine dinucleotide in the mitochondria. Alcohol dehydrogenase  reverse rxn  acetaldehyde   ethanol   mitochondrial (EC 1.1.1.71, 1.1.1.1), encoded by ADH3 [YMR083W].
- Acetaldehyde + H2O + Nicotinamide adenine dinucleotide -> Acetate + 2 H+ + Nicotinamide adenine dinucleotide - reduced in the mitochondria. Aldehyde dehydrogenase  acetylaldehyde  NAD   mitochondrial (EC 1.2.1.3, 1.2.1.5), encoded by ALD4 [YOR374W].
- Acetate + ATP + Coenzyme A -> Acetyl-CoA + AMP + Diphosphate in the mitochondria. Acetyl CoA synthetase (EC 6.2.1.1), encoded by ACS1 [YAL054C].
- Acetyl-CoA + H2O -> Acetate + Coenzyme A + H+ in the mitochondria. Acetyl CoA hydrolase  mitochondrial  irreversible (EC 3.1.2.1), encoded by ACH1 [YBL015W].
- Acetyl-CoA + 2-Oxoglutarate + H2O -> Coenzyme A + H+ + 2 Hydroxybutane 1 2 4 tricarboxylate in the mitochondria. Homocitrate synthase, no gene assigned.
- Acetaldehyde + H2O + Nicotinamide adenine dinucleotide phosphate -> Acetate + 2 H+ + Nicotinamide adenine dinucleotide phosphate - reduced in the mitochondria. Aldehyde dehydrogenase  acetylaldehyde  NADP   mitochondrial (EC 1.2.1.4, 1.2.1.-, 1.2.1.5), encoded by ALD5 [YER073W] or ALD4 [YOR374W].
- 2 Ferricytochrome c C42H52FeN8O6S2 + D-Lactate -> 2 Ferrocytochrome c C42H53FeN8O6S2 + Pyruvate in the mitochondria. D lactate dehydrogenase  mitochondrial, encoded by (CYC1 [YJR048W] and DLD2 [YDL178W]) or (CYC7 [YEL039C] and DLD2 [YDL178W]).
- Formaldehyde + Reduced glutathione + Nicotinamide adenine dinucleotide <-> S-Formylglutathione + H+ + Nicotinamide adenine dinucleotide - reduced in the cytosol. Formaldehyde dehydrogenase (EC 1.1.1.284, 1.2.1.1), encoded by SFA1 [YDL168W].
- Acetyl-CoA + 2-Oxoglutarate + H2O -> Coenzyme A + H+ + 2 Hydroxybutane 1 2 4 tricarboxylate in the nucleus. Homocitrate synthase, encoded by LYS21 [YDL131W] or LYS20 [YDL182W].
- 2 Ferricytochrome c C42H52FeN8O6S2 [mitochondria] + L-Lactate [cytosol] -> 2 Ferrocytochrome c C42H53FeN8O6S2 [mitochondria] + Pyruvate [cytosol]. L Lactate dehydrogenase  cytosolicmitochondrial, encoded by (CYB2 [YML054C] and CYC7 [YEL039C]) or (CYB2 [YML054C] and CYC1 [YJR048W]).
- Acetaldehyde + H+ + Pyruvate -> R Acetoin + CO2 in the cytosol. Pyruvate decarboxylase  acetoin forming, encoded by PDC1 [YLR044C] or PDC6 [YGR087C] or PDC5 [YLR134W].
- H+ + Pyruvate -> Acetaldehyde + CO2 in the cytosol. Pyruvate decarboxylase (EC 4.1.1.1), encoded by PDC6 [YGR087C] or PDC5 [YLR134W] or PDC1 [YLR044C].
- Acetaldehyde + H+ + Nicotinamide adenine dinucleotide - reduced -> Ethanol + Nicotinamide adenine dinucleotide in the cytosol. Alcohol dehydrogenase  reverse rxn  acetaldehyde   ethanol (EC 1.1.1.71, 1.1.1.1), encoded by ADH1 [YOL086C] or ADH4 [YGL256W] or ADH5 [YBR145W].
- Ethanol + Nicotinamide adenine dinucleotide -> Acetaldehyde + H+ + Nicotinamide adenine dinucleotide - reduced in the cytosol. Alcohol dehydrogenase (ethanol) (EC 1.1.1.71, 1.1.1.1), encoded by ADH2 [YMR303C].
- Ethanol + Nicotinamide adenine dinucleotide <-> Acetaldehyde + H+ + Nicotinamide adenine dinucleotide - reduced in the cytosol. Alcohol dehydrogenase (ethanol) (EC 1.1.1.71, 1.1.1.1), encoded by SFA1 [YDL168W].
- Acetaldehyde + H2O + Nicotinamide adenine dinucleotide phosphate -> Acetate + 2 H+ + Nicotinamide adenine dinucleotide phosphate - reduced in the cytosol. Aldehyde dehydrogenase (acetaldehyde, NADP) (EC 1.2.1.4, 1.2.1.-, 1.2.1.5), encoded by ALD6 [YPL061W].
- Acetate + ATP + Coenzyme A -> Acetyl-CoA + AMP + Diphosphate in the cytosol. Acetyl-CoA synthetase (EC 6.2.1.1), encoded by ACS2 [YLR153C].

Genes: ACH1, ACS2, ACS1, ADH2, ADH1, ADH4, ADH5, ADH3, SFA1, ALD4, ALD6, ALD5, CYC1, DLD2, CYC7, LYS21, LYS20, CYB2, PDC1, PDC6, PDC5